EC 3.2.1.8: endo-1,4-beta-xylanase (BRENDA) (part 11 of 24)
Reaction: (Xylbeta(1-4))n + H2O = (Xylbeta(1-4))n-m + (Xylbeta(1-4))m

Li, Y.; Zhang, B.; Chen, X.; Chen, Y.; Cao, Y. Improvement of Aspergillus sulphureus endo-beta-1,4-xylanase expression in Pichia pastoris by codon optimization and analysis of the enzymic characterization (2010), Appl. Biochem. Biotechnol., 160, 1321-1331.
Organisms: Aspergillus sulphureus
Protein: Q3S401 (gene xynB)
Natural substrates and products: beta-1,4-xylan + H2O -> ?
Substrates and products: beta-1,4-xylan + H2O -> ? (oat spelt xylan, degradation into xylo-oligosaccharides of various lengths)
Metals and ions: no or poor inhibition by EDTA, Na+, K+, Ca2+, Mg2+, and Fe2+, overview; Zn2+ (activates)
Inhibitors (-): Cu2+; Mn2+
KM: Michaelis-Menten kinetics
kcat: 6551 s-1 for beta-1,4-xylan (recombinant wild-type enzyme, pH 5.0, 50°C, oat spelt xylan)
pH optimum: 5 (recombinant enzyme)
pH range: 2.4-7.4 (recombinant enzyme, rapid decrease in activity above pH 6.4, profile, overview)
Temperature optimum: 50 °C (recombinant enzyme)
Temperature range: 20-70 °C (50% of maximal activity at 20°C, 20% at 70°C)
pH stability: 2.4 (purified recombinant enzyme, over 90% activity remaining after 2 h)
Thermal stability: 50 °C (purified recombinant enzyme, half-life is 30 min)
Cloning: gene xynB, constitutive expression of wild-type enzyme and enzyme without signal sequence in Pichia pastoris strain X-33, the recombinant enzyme is secreted to the culture medium, nmethod optimization, overview
Names used: endo-beta-1,4-xylanase

Liu, W.; Shi, P.; Chen, Q.; Yang, P.; Wang, G.; Wang, Y.; Luo, H.; Yao, B. Gene cloning, overexpression, and characterization of a xylanase from Penicillium sp. CGMCC 1669 (2010), Appl. Biochem. Biotechnol., 162, 1-12.
Organisms: Penicillium sp. CGMCC 1669
Protein: D1GFE6 (gene xyn11F63; gene xyn11F63)
Natural substrates and products: beta-1,4-xylan + H2O -> ?
Substrates and products: beta-1,4-xylan + H2O -> D-xylose + 1,4-beta-D-xylobiose + 1,4-beta-D-xylotriose + 1,4-beta-D-xylotetraose (from birchwood or oat spelt; product: from oat spelt xylan results 7.46% xylose, 28.36% xylobiose, 25.37% xylotriose, and 38.81% xylotetraose); no activity towards carboxymethylcellulose-sodium, lichenan, or barley beta-glucan
Activators (+): 2-mercaptoethanol (activates by 35% at 10 mM)
Inhibitors (-): Ag+ (90% inhibition at 5 mM); Co2+ (24% inhibition at 10 mM); Cr3+ (18% inhibition at 10 mM); Cu2+ (40% inhibition at 5-10 mM); Fe3+ (40% inhibition at 10 mM); Hg2+ (complete inhibition at 5 mM); Mn2+ (10% inhibition at 1 mM); no or poor inhibition by Na+, Li+, K+, Mg2+, and Ca2+; Ni2+ (10% inhibition at 5-10 mM); Pb2+ (42% inhibition at 10 mM); SDS (54% inhibition at 1 mM, 92% at 10 mM)
KM: kinetics
kcat: 5416 s-1 for beta-1,4-xylan (recombinant enzyme, pH 4.5, 37°C)
Specific activity: 7988 µmol/min/mg (purified recombinant enzyme)
Subunits: x * 21500, about, sequence calculation
Molecular weight: 21500 Da (x * 21500, about, sequence calculation)
pH optimum: 4.5 (recombinant enzyme)
Temperature optimum: 40 °C (recombinant enzyme)
pH stability: 4.5-9 (purified recombinant enzyme, stable)
Cloning: gene xyn11F63, DNA and amino acid sequence determination and analysis, subcloning in Escherichia coli strain DH5alpha, overexpression in Pichia pastoris, the recombinant enzyme is secreted to the culture medium
Purification: recombinantz enzyme 2.33fold from Pichia pastoris to homogeneity from culture medium
Names used: XYN11F63

Bakri, Y.; Masson, M.; Thonart, P. Isolation and Identification of two new fungal strains for xylanase production (2010), Appl. Biochem. Biotechnol., 162, 1624-1634.
Organisms: Aspergillus terreus, Aspergillus terreus FSS129, Aspergillus tubingensis
Protein: isolated from soil samples collected from different areas of Syria, cereal fields, olive fields, forests, and gardens [Aspergillus terreus, Aspergillus terreus FSS129, Aspergillus tubingensis]
Natural substrates and products: beta-1,4-xylan + H2O -> ? [Aspergillus terreus, Aspergillus terreus FSS129]; beta-1,4-xylan + H2O -> xylose + ? [Aspergillus tubingensis]
Substrates and products: beta-1,4-xylan + H2O -> ? (from birchwood) [Aspergillus terreus, Aspergillus terreus FSS129]; beta-1,4-xylan + H2O -> xylose + ? (from birchwood) [Aspergillus tubingensis]
Specific activity: 113 U/ml [Aspergillus tubingensis]; 174 U/ml [Aspergillus terreus]
Source tissue: mycelium (submerged culture) [Aspergillus terreus]; mycelium (submerged culture, enzyme production in the pH range of pH 3.0-10.0, best at pH 8.0. Corn cob hulls are the best carbon source followed by wheat straw, comparisons of culture production conditions with other filamentous fungi, overview) [Aspergillus tubingensis]
pH optimum: 8 [Aspergillus terreus, Aspergillus tubingensis]
Temperature optimum: 65 °C [Aspergillus terreus, Aspergillus tubingensis]
Thermal stability: 30-45 °C (3 h, completely stable) [Aspergillus tubingensis]; 50 °C (after 1 h 85.9% activity remaining, after 3 h 65.4% activity remaining) [Aspergillus tubingensis]; 80 °C (22% activity remaining) [Aspergillus tubingensis]
Names used: endo-beta-1,4-xylanase [Aspergillus terreus, Aspergillus tubingensis]

Soren, D.; Jana, M.; Sengupta, S.; Ghosh, A.K. Purification and characterization of a low molecular weight endo-xylanase from mushroom Termitomyces clypeatus (2009), Appl. Biochem. Biotechnol., 162, 373-389.
Organisms: Termitomyces clypeatus
Substrates and products: beta-1,4-xylan + H2O -> ? (best substrate is oat spelt xylan); substrate specificity, active with arabinoxylan and arabinogalactan, least specificity towards amylopectin and guar gum, overview
Inhibitors (-): 1-Fluoro-2,4-dinitrobenzene; Ag+ (strong inhibition); carbodiimide; EDTA; EGTA; Fe2+ (strong inhibition); HgCl2 (strong inhibition); iminodiborane; CuSO4, NaN3, MgSO4, and iodoacetic acid do not show any inhibitory effect; N-bromosuccimide; N-bromosuccinimide (strong inhibition); PCMB; trans-1,2-diaminocyclohexane-N',N',N',N'-tetraacetic acid (strong inhibition)
KM: kinetics
Specific activity: 6917 µmol/min/mg (purified enzyme)
Source tissue: mycelium (grown in submerged medium with oat spelt xylan)
Subunits: monomer (1 x * 12000, SDS-PAGE)
Molecular weight: 12000 Da (gel filtration)
pH optimum: 5
pH range: 3-10 (profile, overview)
Temperature optimum: 50 °C
pH stability: 6.5 (purified enzyme, most stable at)
Purification: native enzyme 28.8fold by ammonium sulfate fractionation and gel filtration to homogeneity
Names used: endo-xylanase

Knob, A.; Carmona, E.C. Purification and characterization of two extracellular xylanases from Penicillium sclerotiorum: a novel acidophilic xylanase (2009), Appl. Biochem. Biotechnol., 162, 429-443.
Organisms: Penicillium sclerotiorum
Protein: isozymes xylanase I and II
Natural substrates and products: beta-1,4-xylan + H2O -> ?
Substrates and products: beta-1,4-xylan + H2O -> ? (the enzyme cleaves the internal beta-1,4-bonds in the xylan backbone at non-modified residues, yielding different chain-length-substituted xylooligosaccharides); specificities of xylanases against birchwood xylan, oat spelt xylan, carboxymethylcellulose, Overview
Metals and ions: Ba2+ (activates xylanase I by 10-16% at 2-10 mM); Ca2+ (activates both isozyme by about 20% at 2-10 mM); Mn2+ (activates xylanase II by 2.25fold); no effect by NaCl and MgSO4 at 10 mM; NH4Cl (activates xylanase I, inhibits xylanase II)
Activators (+): 2-mercaptoethanol; dithiothreitol; Pb(CH3COO)2 (activates xylanase II and inhibits xylanase I at 10 mM); PMSF (activates xylanase I, inhibits xylanase II); Sodium citrate (activates)
Inhibitors (-): Co2+ (complete inhibition of xylanase II at 10 mM, 50% at 2 mM, no inhibition of xylanase I); Cu2+ (strong inhibition of xylanase I and xylanase II); EDTA (inhibition of xylanase I and xylanase II); Hg2+ (strong inhibition of xylanase I and xylanase II); NH4Cl (activates xylanase I, inhibits xylanase II); Pb(CH3COO)2 (activates xylanase II and inhibits xylanase I at 10 mM); PMSF (activates xylanase I, inhibits xylanase II); SDS (strong inhibition of xylanase I and xylanase II, complete inhibition at 2 mM and 10 mM, respectively); Zn2+ (inhibition of xylanase I and xylanase II)
KM: kinetics of isozymes xylanase I and xylanase II
Specific activity: 240.9 µmol/min/mg (purified isozyme xylanase II); 249.1 µmol/min/mg (purified isozyme xylanase I)
Function: metabolism (key enzyme in beta-1,4-xylan degradation, which involves several hydrolases, overview)
Localisation: extracellular
Post-translational modification: glycoprotein (xylanase I and xylanase II)
Subunits: monomer (1 * 23900, xylanase I, SDS-PAGE, 1 * 33100, xylanase II, SDS-PAGE)
Molecular weight: 23800 Da (xylanase I, gel filtration); 23900 Da (1 * 23900, xylanase I, SDS-PAGE, 1 * 33100, xylanase II, SDS-PAGE); 30800 Da (xylanase II, gel filtration); 33100 Da (1 * 23900, xylanase I, SDS-PAGE, 1 * 33100, xylanase II, SDS-PAGE)
pH optimum: 2.5 (xylanase I); 4.5 (xylanase II)
pH range: 1.5-6.5 (activity range, 80% of maximal activity by xylanase I at pH 1.6 and pH 3.0, inactive at pH 7.0, profile, overview); 2.5-7.5 (activity range, 60% of maximal activity by xylanase II at pH 3.5 and pH 7.0, 25% at pH 2.5, profile, overview)
Temperature optimum: 50 °C (xylanase I); 55 °C (xylanase II)
Thermal stability: 45 °C (half-life of both isozymes is about 210 min); 50 °C (half-life of both isozymes is about 80 min); 55 °C (half-life of both isozymes is 50 min)
Purification: native xylanase I and xylanase II 2.4-2.5fold by anion exchange chromatography and gel filtration to homogeneity
Names used: endo-beta-(1,4)-xylanase; xylanase I; xylanase II

Kui, H.; Luo, H.; Shi, P.; Bai, Y.; Yuan, T.; Wang, Y.; Yang, P.; Dong, S.; Yao, B. Gene cloning, expression, and Characterization of a thermostable xylanase from Nesterenkonia xinjiangensis CCTCC AA001025 (2009), Appl. Biochem. Biotechnol., 162, 953-965.
Organisms: Nesterenkonia xinjiangensis, Nesterenkonia xinjiangensis CCTCC AA001025
Protein: HNR09_000929 (D1KJJ7) (gene xyn11NX) [Nesterenkonia xinjiangensis, Nesterenkonia xinjiangensis CCTCC AA001025]
Natural substrates and products: beta-1,4-xylan + H2O -> ? [Nesterenkonia xinjiangensis, Nesterenkonia xinjiangensis CCTCC AA001025]
Substrates and products: beta-1,4-xylan + H2O -> xylobiose + xylotriose + ? (from birchwood or oat spelt; product: most predominant products. Hydrolysis products of oat spelt xylan is 2.3 mM xylobiose and 0.652 mM xylotriose, and of birchwood xylan 4.95 mM xylobiose and 1.57 mM xylotriose) [Nesterenkonia xinjiangensis, Nesterenkonia xinjiangensis CCTCC AA001025]
Metals and ions: Ca2+ (activates) [Nesterenkonia xinjiangensis]; Cr3+ (activates 1.3fold at 10 mM) [Nesterenkonia xinjiangensis]; Fe2+ (activates) [Nesterenkonia xinjiangensis]; K+ (activates) [Nesterenkonia xinjiangensis]; Li+ (activates) [Nesterenkonia xinjiangensis]; Mg2+ (activates) [Nesterenkonia xinjiangensis]; Mn2+ (activates) [Nesterenkonia xinjiangensis]; Na+ (activates) [Nesterenkonia xinjiangensis]
Activators (+): 2-mercaptoethanol (activates 1.9fold at 10 mM) [Nesterenkonia xinjiangensis]
Inhibitors (-): Ag+ (complete inhibition at 1 mM) [Nesterenkonia xinjiangensis]; Co2+ [Nesterenkonia xinjiangensis]; Cu2+ [Nesterenkonia xinjiangensis]; Hg2+ (complete inhibition at 1 mM) [Nesterenkonia xinjiangensis]; Pb2+ [Nesterenkonia xinjiangensis]
KM: kinetics [Nesterenkonia xinjiangensis]
kcat: 6.37 s-1 for beta-1,4-xylan (pH 7.0, 55°C, recombinant enzyme, birchwood xylan) [Nesterenkonia xinjiangensis]; 18.12 s-1 for beta-1,4-xylan (pH 7.0, 55°C, recombinant enzyme, oat spelt xylan) [Nesterenkonia xinjiangensis]
Subunits: x * 26000, recombinantenzyme, SDS-PAGE [Nesterenkonia xinjiangensis]
Molecular weight: 26000 Da (x * 26000, recombinantenzyme, SDS-PAGE) [Nesterenkonia xinjiangensis]
pH optimum: 7 (recombinant enzyme) [Nesterenkonia xinjiangensis]
pH range: 2-12 (60% of maximal activity at pH 6.0 and pH 8.0, pH profile, recombinant enzyme, overview) [Nesterenkonia xinjiangensis]
Temperature optimum: 55 °C (recombinant enzyme) [Nesterenkonia xinjiangensis]
Temperature range: 20-70 °C (activity range, profile, overview) [Nesterenkonia xinjiangensis]
pH stability: 5-11 (purified recombinant enzyme, the enzyme retains more than 80% of initial activity after 1 h at pH 5.0-11.0 at 37 °C for 1 h) [Nesterenkonia xinjiangensis]
Thermal stability: 45-60 °C (purified enzyme, pH 7.0, 60 min, 80% activity remaining) [Nesterenkonia xinjiangensis]; 70 °C (purified enzyme, pH 7.0, 60 min, 55% activity remaining) [Nesterenkonia xinjiangensis]; 80 °C (purified enzyme, pH 7.0, 60 min, 10% activity remaining) [Nesterenkonia xinjiangensis]; 90 °C (purified enzyme, pH 7.0, 60 min, 5% activity remaining) [Nesterenkonia xinjiangensis]
Cloning: gene xyn11NX, DNA and amino acid sequence determination and analysis, expression of His-tagged enzyme in Escherichia coli strain BL21(DE3) [Nesterenkonia xinjiangensis]
Purification: recombinant His-tagged enzyme from Escherichia coli strain BL21(DE3) to homnogeneity [Nesterenkonia xinjiangensis]
Names used: the enzyme belongs to glycosyl hydrolase family 11, GH11 [Nesterenkonia xinjiangensis]; Xyn11NX [Nesterenkonia xinjiangensis]

Anbarasan, S.; Jaenis, J.; Paloheimo, M.; Laitaoja, M.; Vuolanto, M.; Karimaeki, J.; Vainiotalo, P.; Leisola, M.; Turunen, O. Effect of glycosylation and additional domains on the thermostability of a family 10 xylanase produced by Thermopolyspora flexuosa (2010), Appl. Environ. Microbiol., 76, 356-360.
Organisms: Thermopolyspora flexuosa
Post-translational modification: glycoprotein (the N-glycosylation site Asn26, carrying GlcNAc(Man) as a glycan core structure, is located in a well-exposed loop, amino acids 21 to 28, between a beta-strand, amino acids 15 to 20, and alpha-helix, amino acids 29 to 37. Glycosylation can increase the thermostability. Glycosylation in a well-exposed loop in XYN10A xylanase can increase local mobility or destabilize the enzyme by affecting the local conformation)
Variants: the C-terminal carbohydrate binding module has only a slight effect, whereas a polyhistidine tag increases the thermostability of XYN10A
Subunits: modeled structure of full-length XYN10A xylanase, overview
pH optimum: 7 (assay at)
pH range: 4-8.5
Temperature optimum: 70 °C (recombinant His-tagged enzyme)
Temperature range: 50-85 °C (recombinant His-tagged enzyme, inactive at 90°C)
pH stability: 4 (recombinant His-tagged enzyme, 30 min, 65°C, wild-type enzyme: half-life is 18 min with substrate, 3.1 min without substrate, isolated catalytic domain: life is 15 min with substrate, 1.3 min without substrate); 5.5 (recombinant His-tagged enzyme, 30 min, 80°C, wild-type enzyme: half-life is 37 min with substrate, 19 min without substrate, isolated catalytic domain: life is 17 min with substrate, 33 min without substrate); 7 (recombinant His-tagged enzyme, 30 min, 80°C, wild-type enzyme: half-life is 37 min with substrate, 23 min without substrate, isolated catalytic domain: life is 17 min with substrate, 22 min without substrate); 8.5 (recombinant His-tagged enzyme, 30 min, 80°C, wild-type enzyme: half-life is 33 min with substrate, 23 min without substrate, isolated catalytic domain: life is 14 min with substrate, 26 min without substrate)
Thermal stability: the C-terminal carbohydrate binding module has only a slight effect, whereas a polyhistidine tag increases the thermostability of XYN10A; 65 °C (recombinant His-tagged enzyme, 30 min, completely stable up to); 80 °C (recombinant His-tagged enzyme, 30 min, 50% activity remaining); 95 °C (recombinant His-tagged enzyme, 30 min, 10% activity remaining)
Cloning: expression of C-terminally His-tagged wild-type, full-length Xyn10A, and of the isolated catalytic domain. Binding of the C-terminal 6His tag to the surface of XYN10A xylanase probably prevents unfolding from the C-terminus
Names used: the enzyme belongs to the glycosyl hydrolase family 10, GH10; xylanase; Xyn10A

Shi, P.; Tian, J.; Yuan, T.; Liu, X.; Huang, H.; Bai, Y.; Yang, P.; Chen, X.; Wu, N.; Yao, B. Paenibacillus sp. strain E18 bifunctional xylanase-glucanase with a single catalytic domain (2010), Appl. Environ. Microbiol., 76, 3620-3624.
Organisms: Paenibacillus sp. E18
Natural substrates and products: beta-1,4-xylan + H2O -> xylose + ? (natural mutant XynBE18 can accommodate xylan and beta-1,3-1,4-glucan, but XynE2 is only accessible to xylan, the cleft of XynBE18 containing the active site is larger than that of XynE2)
Substrates and products: beta-1,4-xylan + H2O -> xylose + ? (from birchwood and oat spelt)
Metals and ions: no significant effect on the xylanase activity of recombinant XynBE18 by 1-10 mM Na, K, Li, Mg2, Ca2, or EDTA
Inhibitors (-): Ag+ (strong inhibition); Cu2+; Fe3+; Hg2+ (strong inhibition); Ni2+; SDS; Zn2+
Specific activity: 59.6 µmol/min/mg (recombinant XynBE18, substrate oat spelt xylan); 61.57 µmol/min/mg (recombinant XynBE18, substrate birchwood xylan)
Variants: E129A/E236A (the naturally occuring enzyme mutant XynBE18 shows also beta-1,3-1,4-glucan hydrolase activity, EC 3.2.1.6. Recombinant XynBE18 shows specificity toward oat spelt xylan and birchwood xylan and barley beta-1,3-1,4-glucan and lichenin, no activity with carboxymethylcellulose or Avicel, overview)
Subunits: XynBE18 structure-function relationship, homology modeling and molecular dynamic simulation, overview
pH optimum: 5 (assay at)
pH range: 5.5-12 (activity range, profile, overview)
Temperature optimum: 37 °C (assay at)
Temperature range: 30-70 °C (profile, overview)
Cloning: XynBE18 expression in Escherichia coli strain Bl21(DE3)
Names used: XynB18; XynE2

Zhou, J.; Huang, H.; Meng, K.; Shi, P.; Wang, Y.; Luo, H.; Yang, P.; Bai, Y.; Zhou, Z.; Yao, B. Molecular and biochemical characterization of a novel xylanase from the symbiotic Sphingobacterium sp. TN19 (2009), Appl. Microbiol. Biotechnol., 85, 323-333.
Organisms: Sphingobacterium sp. TN19
Protein: xynA (D8L2Y2) (a symbiotic bacterium isolated from the gut of Batocera horsfieldi larvae, gene xynA19)
Natural substrates and products: beta-1,4-xylan + H2O -> D-xylose + beta-1,4-xylobiose + ?
Substrates and products: beta-1,4-xylan + H2O -> D-xylose + beta-1,4-xylobiose + ? (product: hydrolysis products comprise 20.1% xylose and 79.9% xylobiose)
KM: Km for the recombinant enzyme is 17.9 mg/ml
kcat: 603.8 s-1 for beta-1,4-xylan (pH 6.5, 45°C)
Specific activity: 196.9 µmol/min/mg (purified recombinant enzyme)
Subunits: XynA19 contains a complete GH10 catalytic domain of GH 10 from Ile38 to Ala381, structure homology modeling of the recombinant enzyme, overview
pH optimum: 6.5
Temperature optimum: 45 °C
Temperature range: 10-65 °C (the enzyme shows over 65% of its maximum activity at 20-28°C and about 40% at 10°C)
Thermal stability: 10 °C (purified recombinant enzyme, pH 6.5, 40% remaining activity); 20 °C (purified recombinant enzyme, pH 6.5, 65% remaining activity); 30-50 °C (purified recombinant enzyme, pH 6.5, over 80% remaining activity, above 50°C the enzyme activity decreases rapidly after 10 min preincubation)
Cloning: gene xynA19, phylogenetic tree, expression of His-tagged XynA19 without the signal peptide sequence in Escherichia coli strains BL21 (DE3) and Top10
Purification: recombinant His-tagged XynA19 from Escherichia coli strains Top10 and BL21(DE3) by ultrafiltration and nickel affinity chromatography
Names used: XynA19 belongs to glycosyl hydrolase family 10, GH 10; xylanase; XynA19

Luo, H.; Yang, J.; Li, J.; Shi, P.; Huang, H.; Bai, Y.; Fan, Y.; Yao, B. Molecular cloning and characterization of the novel acidic xylanase XYLD from Bispora sp. MEY-1 that is homologous to family 30 glycosyl hydrolases (2010), Appl. Microbiol. Biotechnol., 86, 1829-1839.
Organisms: Bispora sp. MEY-1
Protein: D6MYS9 (isolated from acidic wastewater of a uranium mine in Jiangxi, China, gene xylD)
Natural substrates and products: beta-1,4-xylan + H2O -> ?
Substrates and products: 4-nitrophenyl beta-D-xylose + H2O -> 4-nitrophenol + D-xylose; 4-O-methyl-D-glucuronoxylan + H2O -> ?; beta-1,4-xylan + H2O -> ? (beechwood xylan, birchwood xylan, 4-O-methyl-D-glucuronoxylan, and oat spelt xylan)
Metals and ions: Ni2+ (activates)
Activators (+): 2-mercaptoethanol
Inhibitors (-): Cu2+; Fe3+; Hg2+; Li+; Mn2+; XYLD shows resistant to pepsin and part resistant to trypsin; Pb2+
Specific activity: 1429 µmol/min/mg (recombinant enzyme, substrate oat spelt xylan); 2020 µmol/min/mg (recombinant enzyme, substrate 4-O-methyl-D-glucuronoxylan); 2144 µmol/min/mg (recombinant enzyme, substrate birchwood xylan); 2463 µmol/min/mg (recombinant enzyme, substrate beechwood xylan)
Source tissue: cultured in wheat bran medium, optimal growth occurs at pH 2.5-3.0
Subunits: x * 49800, about, sequence calculation, mature enzyme protein
Molecular weight: 49800 Da (x * 49800, about, sequence calculation, mature enzyme protein)
pH optimum: 3
pH range: 1.5-4 (60% of maximal activity at pH 1.5 and pH 4.0)
Temperature optimum: 60 °C
Temperature range: 20-80 °C
pH stability: 1-6 (purified recombinantg enzyme, 37°C, stable); 8 (and above, 60 min, complete inactivation)
Thermal stability: 60 °C (purified recombinant enzyme, 60 min, pH 3.0, 98% remaining activity); 80 °C (purified recombinant enzyme, 5 min, pH 3.0, 25% remaining activity)
Cloning: gene xylD, DNA and amino acid sequence determination and analysis, phylogenetic tree, subcloning in Escherichia coli strain DH10B, expression in Pichia pastoris GS115
Names used: XylD shows high sequence similarity to both glycosyl hydrolase families 5 and 30 but is more homologous to members of GH 30 based on phylogenetic analysis; XYLD

Zhang, S.; Zhang, K.; Chen, X.; Chu, X.; Sun, F.; Dong, Z. Five mutations in N-terminus confer thermostability on mesophilic xylanase (2010), Biochem. Biophys. Res. Commun., 395, 200-206.
Organisms: Aspergillus niger, Aspergillus niger UV-11, Streptomyces olivaceoviridis, Thermobifida fusca
Protein: strain ATCC 23630 [Streptomyces olivaceoviridis]; strain ATCC 27730 [Thermobifida fusca]
Specific activity: activities of wild-type and mutant enzymes, overview [Aspergillus niger, Thermobifida fusca, Streptomyces olivaceoviridis]; 427 µmol/min/mg (purified recombinant wild-type SlxB) [Thermobifida fusca]; 801 µmol/min/mg (purified recombinant wild-type SoxB) [Streptomyces olivaceoviridis]; 1342 µmol/min/mg (purified recombinant wild-type AnxB) [Aspergillus niger]
Variants: G23A/G24P/S26T (the mutation increases the enzyme's thermostability) [Aspergillus niger, Thermobifida fusca, Streptomyces olivaceoviridis]; construction of an N-terminal replacement mutant [Aspergillus niger, Thermobifida fusca]; substituting of Streptomyces olivaceovirdis SoxB 33 N-terminal amino acid residues with the corresponding residues of the thermophilic xylanase TfxA from Thermomonospora fusca strain ATCC 27730 significantly enhances the enzyme thermostability, overview [Streptomyces olivaceoviridis]; T11Y/N12H/N13D/F15Y/F16F (the mutation increases the enzyme's thermostability) [Aspergillus niger, Thermobifida fusca, Streptomyces olivaceoviridis]; T30E/N32G/S33P (the mutation increases the enzyme's thermostability) [Aspergillus niger, Thermobifida fusca, Streptomyces olivaceoviridis]; V3A/I4V/T6S/Q8E (the mutation increases the enzyme's thermostability) [Aspergillus niger, Thermobifida fusca, Streptomyces olivaceoviridis]
Subunits: enzyme N-terminal structure analysis and homology modelling, overview [Aspergillus niger, Thermobifida fusca, Streptomyces olivaceoviridis]
pH optimum: 6 (assay at) [Aspergillus niger, Thermobifida fusca, Streptomyces olivaceoviridis]
Temperature optimum: 50 °C [Aspergillus niger]; 55 °C [Thermobifida fusca]; 65 °C [Streptomyces olivaceoviridis]
Cloning: expression of wild-type and mutant AnxBs in Escherichia coli strain BL21 (DE3) [Aspergillus niger]; expression of wild-type and mutant SlxBs in Escherichia coli strain BL21 (DE3) [Thermobifida fusca]; expression of wild-type and mutant SoxBs in Escherichia coli strain BL21 (DE3) [Streptomyces olivaceoviridis]
Names used: AnxB [Aspergillus niger]; the enzyme belongs to the glycosyl hydrolase family 11, GH11 [Aspergillus niger, Thermobifida fusca, Streptomyces olivaceoviridis]; SlxB [Thermobifida fusca]; SoxB [Streptomyces olivaceoviridis]

Jun, H.; Bing, Y.; Keying, Z.; Daiwen, C. Functional characterization of a recombinant thermostable xylanase from Pichia pastoris: A hybrid enzyme being suitable for xylooligosaccharides production (2009), Biochem. Eng. J., 48, 87-92.
Organisms: Trichoderma reesei
Protein: gene xyn2
Natural substrates and products: beta-1,4-xylan + H2O -> ?
Substrates and products: beta-1,4-xylan + H2O -> ? (from oat spelt, birchwood, or beechwood)
KM: kinetics
kcat: 168.2 s-1 for beta-1,4-xylan (recombinant enzyme, pH 6.0, 50°C, birchwood xylan); 193.6 s-1 for beta-1,4-xylan (recombinant enzyme, pH 6.0, 50°C, oat spelt xylan)
pH optimum: 6 (recombinant enzyme)
pH range: 2-9 (recombinant enzyme, profile, overview)
Temperature optimum: 65 °C (recombinant enzyme)
Temperature range: 30-90 °C (recombinant enzyme, activity range, 45% of maximal activity at 80°C, profile, overview)
Thermal stability: 70 °C (purified recombinant enzyme, loss of 60% activity after 30 min)
Cloning: gene xyn2, expressionin Pichia pastoris
Names used: Xyn2

Reitinger, S.; Yu, Y.; Wicki, J.; Ludwiczek, M.; DAngelo, I.; Baturin, S.; Okon, M.; Strynadka, N.C.; Lutz, S.; Withers, S.G.; McIntosh, L.P. Circular permutation of Bacillus circulans xylanase: a kinetic and structural study (2010), Biochemistry, 49, 2464-2474.
Organisms: Niallia circulans
Protein: xlnA (P09850)
Substrates and products: 2,5-dinitrophenyl-beta-D-xylobioside + H2O -> ?
Inhibitors (-): 2,4-dinitrophenyl 2-deoxy-2-fluoro-beta-D-xylobioside (2,4-dinitrophenolate is released, due to covalent inactivation of the active enzyme, used for active site titrations)
KM: Michaelis-Menten kinetics of recombinant wild-type and mutant enzymes, overview; 2.4 mM for 2,5-dinitrophenyl-beta-D-xylobioside (recombinant wild-type enzyme, pH 7.2, 22°C)
kcat: 34 s-1 for 2,5-dinitrophenyl-beta-D-xylobioside (recombinant wild-type enzyme, pH 7.2, 22°C)
kcat/KM: 14 mM-1 s-1 for 2,5-dinitrophenyl-beta-D-xylobioside (recombinant wild-type enzyme, pH 7.2, 22°C)
Variants: construction of a library of circular permutants, generated by random circular permutation of Bcx, random DNase cleavage of the circularized Bcx gene, to introduce new termini in loop regions while linking its native termini directly or via one or two glycines, qualitative analysis, overview. Several permutations place key catalytic residues at or near the new termini with minimal deleterious effects on activity, up to 4fold increased activity. Mutant structure determination and analysis by X-ray diffraction and by NMR spectroscopy. Detailed stability and activity studies on three selected permutants, cpN35G2', cpY94G2', and cpY174G2', overview
Subunits: Bcx possesses a beta-jellyroll fold that places its N- and C-termini in salt bridge contact. Mutant enzyme structure determination and analysis by X-ray diffraction and by NMR spectroscopy, overview. Overall conformation of Bcx changes very little in response to circular permutation, with effects largely being limited to increased local mobility near the new and the linked old termini and to a decrease in global stability against thermal denaturation
pH optimum: 7.2 (assay at)
Temperature optimum: 22 °C (assay at)
Thermal stability: thermal denaturation measurements, circular dichroism, overview
Crystal structure: purified recombinant mutant enzyme, hanging drop method, 4°C, equilibration of 2 ml of protein solution, with 25-30 mg/ml protein in 20 mM sodium phosphate buffer, pH 7.0, against an equal volume of 13-20% saturated (NH4)2SO4 in 40 mM Tris-HCl, pH 8.0, X-ray diffraction structure determination and analysis
Cloning: expression of wild-type and mutant enzymes in Escherichia coli strain BL21(lambdaDE3)
Purification: recombinant wild-type and mutant enzymes from Escherichia coli strain BL21(lambdaDE3) by cation exchange chromatography and gel filtration
Names used: Bcx; endoxylanase

Cervera Tison, M.; Andre-Leroux, G.; Lafond, M.; Georis, J.; Juge, N.; Berrin, J.G. Molecular determinants of substrate and inhibitor specificities of the Penicillium griseofulvum family 11 xylanases (2009), Biochim. Biophys. Acta, 1794, 438-445.
Organisms: Penicillium griseofulvum
Protein: gene PgXynB
Substrates and products: arabinoxylan + H2O -> D-xylose + ? (wheat arabinoxylan substrates with different arabinose to xylose ratio); catalytic residue is E85. No activity with xylotriose by XynB. Molecular determinants of substrate and inhibitor specificities of the GH11 enzyme, kinetic analysis and homology modeling, overview; xylohexaose + H2O -> D-xylose + ?; xylopentaose + H2O -> 5 D-xylose + ?; xylotetraose + H2O -> D-xylose + ?
Inhibitors (-): XIP-I (a wheat xylanase inhibitor, that inhibits only XynB mutant DELTAP130/K131S/K132S, but not mutant K131S/K132S and the wild-type XynB)
Ki: 0.0165 mM for XIP-I (pH 4.5, 30°C, mutant DELTAP130/K131S/K132S)
KM: Michaelis-Menten kinetics, kinetic analysis and homology modeling, overview; 0.103 mM for xylotetraose (pH 4.5, 30°C, wild-type XynB); 0.183 mM for xylotetraose (pH 4.5, 30°C, XynB mutant DELTAP130/K131S/K132S); 0.25 mM for xylotetraose (pH 4.5, 30°C, XynB mutant K131S/K132S); 1.23 mM for xylopentaose (pH 4.5, 30°C, wild-type XynB); 3 mM for xylopentaose (pH 4.5, 30°C, XynB mutant DELTAP130/K131S/K132S); 3.17 mM for xylopentaose (pH 4.5, 30°C, XynB mutant K131S/K132S); 13.33 mM for xylohexaose (pH 4.5, 30°C, wild-type XynB); 20 mM for xylohexaose (pH 4.5, 30°C, XynB mutant DELTAP130/K131S/K132S); 25 mM for xylohexaose (pH 4.5, 30°C, XynB mutant K131S/K132S)
kcat: 1104 s-1 for arabinoxylan (pH 4.5, 30°C, mutant DELTAP130); 1166 s-1 for arabinoxylan (pH 4.5, 30°C, wild-type XynB); 1537 s-1 for arabinoxylan (pH 4.5, 30°C, mutant DELTAP130/K131S/K132S); 1592 s-1 for arabinoxylan (pH 4.5, 30°C, mutant K131S/K132S)
Variants: K131S/K132S (site-directed mutagenesis, with or without deletion mutation DELTAP130, the mutant without deletion shows no sensitivity to inhibitor XIP-1, like the wild-type enzyme, but shows increased activity compared to the wild-type, the mutant with deletion mutation is sensitive to inhibitor XIP-1); generation of XynB mutans variants, e.g. deletion mutant DELTAP130, displaying increased catalytic efficiency towards wheat arabinoxylan and xylo-oligosaccharides and identified specific determinants in PgXynB thumb region responsible for resistance to the wheat xylanase inhibitor XIP-I
Subunits: x * 21300, recombinant XynB, SDS-PAGE and sequence calculation; XynB structure homology molecular modelling, overview
Molecular weight: 21300 Da (x * 21300, recombinant XynB, SDS-PAGE and sequence calculation)
pH optimum: 4.5
pH range: 2.6-7.6 (50% of maximal activity at pH 3.5 to pH 5.5)
Temperature optimum: 30 °C (assay at)
Temperature range: 20-50 °C
pI: 6.8 (recombinant His6-tagged wild-type enzyme, isoelectric focusing)
pH stability: 4.5 (purified recombinant PgXynB is stable at 30 °C, pH 4.5 for 240 min, with more than 85% of the activity remaining)
Thermal stability: 30 °C (purified recombinant PgXynB is stable at 30 °C, pH 4.5 for 240 min, with more than 85% of the activity remaining)
Cloning: gene PgXynB, subcloning in Escherichia coli strain DH5alpha, expression of GST- or His6-tagged wild-type and mutant enzymes in Escherichia coli strain BL21(DE3)
Purification: recombinant GST- or His6-tagged wild-type and mutant enzymes from Escherichia coli strain BL21(DE3), the His-tagged enzymes by nickel affinity chromatography, the GST-tagged by glutathione affinity chromatography and cleavage of the tag by thrombin. The specific activity of thrombin-cleaved PgXynB is 5fold higher than His6-tagged PgXynB
Names used: the enzyme belongs to the glycosyl hydrolase family 11, GH11; xylanase; XynB

Mamo, G.; Thunnissen, M.; Hatti-Kaul, R.; Mattiasson, B. An alkaline active xylanase: insights into mechanisms of high pH catalytic adaptation (2009), Biochimie, 91, 1187-1196.
Organisms: Halalkalibacterium halodurans, Halalkalibacterium halodurans S7
Protein: Q17TM8 [Halalkalibacterium halodurans, Halalkalibacterium halodurans S7]
Natural substrates and products: the alkaliphilic bacterium produces an alkaline active xylanase, the alkaline active xylanases have highly acidic surfaces and fewer solvent exposed alkali labile residues, mechanisms of high pH stability and catalysis, overview [Halalkalibacterium halodurans, Halalkalibacterium halodurans S7]
Substrates and products: residues Val169, Ile170 and Asp171 are important to hydrolyze xylan at high pH [Halalkalibacterium halodurans, Halalkalibacterium halodurans S7]
Variants: V169A/I170F/D171N (site-directed mutagenesis, the mutant shows a pH optimum of pH 7.0, incontrast to the wild-type enzyme which has an optimum at pH 9.0-9.5) [Halalkalibacterium halodurans]
Subunits: the enzyme has the common eightfold TIM-barrel structure of family 10 xylanases, however, unlike non-alkaline active xylanases, it has a highly negatively charged surface and a deeper active site cleft, structure comparisons, overview [Halalkalibacterium halodurans]
pH optimum: 9-9.5 (residues Val169, Ile170 and Asp171 are important to hydrolyze xylan at high pH, mechanisms of high pH stability and catalysis, overview) [Halalkalibacterium halodurans]
Crystal structure: purified recombinant enzyme, by hanging drop vapour diffusion method, room temperature, 0.001 ml of protein solution containing 5 mg/ml protein is mixed with 0.001 ml of reservoir solution containing 30% v/v 2-methyl-2,4-pentanediol, 20 mM CaCl2, and 100 mM sodium acetate, pH 4.6, and equilibrated against 1 ml of reservoir solution, X-ray diffraction structure determination and analysis at 2.1 A resolution, molecular replacement method [Halalkalibacterium halodurans]
Names used: alkaline active xylanase [Halalkalibacterium halodurans]; xylanase [Halalkalibacterium halodurans]